# Gisadenafil (USAN/INN)
KEGG drug D09621

Properties:
Formula: C23H33N7O5S
Exact mass: 519.2264
Mol weight: 519.62

Efficacy:
Antidysuria, Phosphodiesterase V inhibitor

Targets:
PDE5

Pathways of the targets:
Purine metabolism (hsa00230)

Class:
Cardiovascular agent
DG01509  Phosphodiesterase V inhibitor

Classification:
Drug groups > Cardiovascular agent > DG01509  Phosphodiesterase V inhibitor > DG01258  Gisadenafil
Target-based classification of drugs > Enzymes > Hydrolases (EC3) > Phosphodiesterases > PDE5

Comment:
Treatment of lower urinary tract symptoms associated with BPH
Chemical structure group: DG01258

Cross-references:
CAS: 334826-98-1
PubChem: 124490361
LigandBox: D09621
